Pathway figure: Crosstalk between growth factor and adhesion protein signaling
Paper: Mechanobiology of myofibroblast adhesion in fibrotic cardiac disease. Alison K. Schroer, et al. J Cell Sci. 2015 May 15;128(10):1865-1875. PMC4457157, Fig. 3
Candidate Homo sapiens genes, from OCR of the figure and alias matching: CTNNB1, SRC, GSK3B

Caption: Crosstalk between growth factor and adhesion protein signaling. Illustrated here are the intracellular signaling pathways and crosstalk between integrin, growth factor and cadherin signaling. β3 integrin signals through the same intracelullar pathways as TGF-β1, which increase expression of α-SMA and cellular contractility. β1 integrin shares pathways with both TGF-β1 and FGF, which may in part explain its context-dependent effects on MyoFB differentiation. Cadherins regulate the availability of β-catenin to participate in Wnt signaling, a pathway that promotes cadherin switching and fibrosis. Both integrins and cadherins mechanically link the ECM and the actin cytoskeleton, and are sensitive to increases in applied force from extracellular or intracellular sources; therefore, increased expression of α-SMA in MyoFBs forms a positive feedback loop to further promote adhesion stability and associated signaling pathways.
